Pathway: pyridoxal 5'-phosphate salvage
Organism: Kineococcus radiotolerans (strain ATCC BAA-149 / DSM 14245 / SRS30216)

Class: Cofactor metabolism

Sub-pathway: pyridoxal 5'-phosphate from pyridoxamine 5'-phosphate
Step 1 of 1: Pyridoxine/pyridoxamine 5'-phosphate oxidase, gene pdxH (Krad_3597), UniProt A6WE21, EC 1.4.3.5
  pyridoxamine 5'-phosphate + O2 + H2O = pyridoxal 5'-phosphate + H2O2 + NH4(+) [RHEA:15817]
  pyridoxine 5'-phosphate + O2 = pyridoxal 5'-phosphate + H2O2 [RHEA:15149]
  Cofactors: FMN
  Evidence for the pathway: by sequence model

Sub-pathway: pyridoxal 5'-phosphate from pyridoxine 5'-phosphate
Step 1 of 1: Pyridoxine/pyridoxamine 5'-phosphate oxidase, gene pdxH (Krad_3597), UniProt A6WE21, EC 1.4.3.5
  pyridoxamine 5'-phosphate + O2 + H2O = pyridoxal 5'-phosphate + H2O2 + NH4(+) [RHEA:15817]
  pyridoxine 5'-phosphate + O2 = pyridoxal 5'-phosphate + H2O2 [RHEA:15149]
  Cofactors: FMN
  Function: Catalyzes the oxidation of either pyridoxine 5'-phosphate (PNP) or pyridoxamine 5'-phosphate (PMP) into pyridoxal 5'-phosphate (PLP).
  Evidence for the pathway: by sequence model
